Reaction: Succinyl-CoA + D-Alanine <-> Coenzyme A + N-Succinyl-D-alanine (SABIO-RK)
MetaNetX Reaction: MNXR133984

Geobacillus kaustophilus: Acyltransferases (EC 2.3.1), GK0925 (Q5L1H0). Source: Evolution of enzymatic activities in the enolase superfamily: N-succinylamino acid racemase and a new pathway for the irreversible conversion of D- to L-amino acids (PMID 16584181).
  - Succinyl-CoA + D-Alanine => Coenzyme A + N-Succinyl-D-alanine; recombinant; pH 7.9, 25 °C; kcat/Km(D-Alanine) 130 ± 1 M^-1 s^-1, concentration(Succinyl-CoA) 0.005 M, Km(D-Alanine) 0.012 ± 0.003 M, kcat 1.6 ± 0.2 s^-1